Avagacestat
Type: chemical
Organism: Homo sapiens
Identifier: CID:46883536

Targets:
Avagacestat (chemical) down-regulates APP by chemical inhibition. Other